AMP biosynthesis via salvage pathway in Streptococcus pneumoniae (strain P1031)

Class: Purine metabolism

Sub-pathway: AMP from ADP
Step 1 of 1: Adenylate kinase, gene adk (SPP_0281), UniProt C1CIB8, EC 2.7.4.3
  AMP + ATP = 2 ADP [RHEA:12973]
  Location: Cytoplasm
  Function: Catalyzes the reversible transfer of the terminal phosphate group between ATP and AMP. Plays an important role in cellular energy homeostasis and in adenine nucleotide metabolism.
  Evidence for the pathway: by sequence model

Sub-pathway: AMP from adenine
Step 1 of 1: Adenine phosphoribosyltransferase, gene apt (SPP_1600), UniProt C1CLS6, EC 2.4.2.7
  AMP + diphosphate = 5-phospho-alpha-D-ribose 1-diphosphate + adenine [RHEA:16609]
  Location: Cytoplasm
  Evidence for the pathway: by sequence model
